Caption: Steps of the type I secretion pathway. The model shown focuses on the functions of different regions of HasA in the assembly dynamics of the tripartite TolC-HasD-HasE system. (Step 1) Outer membrane (OM) TolC is recruited to HasDE only when HasA interacts with the ABC protein HasD (IM, inner membrane). These primary interactions between HasD and newly synthesized HasA are driven by linear sites which are sequentially exposed on the unfolded molecules during or soon after protein translation. (Step 2) The secondary interaction between HasD and HasA via C-terminal signaling induces ATP hydrolysis and separation of TolC to its preengagement state.
Paper: Multiple Signals Direct the Assembly and Function of a Type 1 Secretion System  . Muriel Masi, et al. J Bacteriol. 2010 Aug;192(15):3861-3869. PMC2916380, F7
Pathway figure: Steps of the type I secretion pathway
